Drug: Amonafide l-malate (USAN)
KEGG drug D10091

## Properties
  Formula: C16H17N3O2. C4H6O5
  Exact mass: 417.1536
  Mol weight: 417.4125

## Efficacy
  Antineoplastic, Topoisomerase II inhibitor

## Targets
  TOP2

## Class
  Antineoplastic
  DG01529  Topoisomerase inhibitor
  DG01527  Topoisomerase II inhibitor

## Classification
  Drug groups > Antineoplastic > DG01529  Topoisomerase inhibitor > DG01527  Topoisomerase II inhibitor > DG01268  Amonafide
  Target-based classification of drugs > Enzymes > Isomerases (EC5) > DNA topoisomerase > TOP2

## Comment
  Treatment of secondary acute myeloid leukemia (sAML)
  Chemical structure group: DG01268

## Cross-references
  CAS: 618863-54-0
  PubChem: 135626810
  LigandBox: D10091
